N(6)-benzoyl-cyclic AMP
Mesocricetus auratus, Comparative Toxicogenomics Database, MeSH C050086

Interactions in context:
- [N(6)-benzoyl-cyclic AMP co-treated with Sodium] results in increased secretion of INS1 protein (PMID 16837018)
- triphenyltin chloride inhibits the reaction [[N(6)-benzoyl-cyclic AMP co-treated with Sodium] results in increased secretion of INS1 protein] (PMID 16837018)
